Automatic matches of the figure's words to Homo sapiens gene names (unchecked): PTEN, RICTOR, MTOR, TSC2, BAD, MDM2, TSC1, RHEB

Caption: The phosphatidylinositol 3-kinase (PI3K) signaling cascade.
Paper: PI3K Pathway in NSCLC. Alex Martinez-Martí, et al. Front Oncol. 2011;1:55. PMC3356073, F1
Pathway figure: Phosphatidylinositol 3-kinase (PI3K) signaling cascade
